Organism: Homo sapiens
Category: Metabolite Pathway / Metabolic

Description
Sodium lauryl sulfoacetate is a drug that is not metabolized by the human body as determined by current research and biotransformer analysis. Sodium lauryl sulfoacetate passes through the liver and is then excreted from the body mainly through the kidney.

Proteins
Solute carrier organic anion transporter family member 1B1 (SLCO1B1, Q9Y6L6)

Compounds and other labels in the diagram
Liver; Sodium; Sulfoacetate

References
PMID 29126136, PMID 10358072, PMID 10601278, PMID 10644574

Pathway: Sodium lauryl sulfoacetate Drug Metabolism (SMP0130593, PW132261)